A compound

Properties
  Formula: C21H30O6
  Exact mass: 378.2042
  Mol weight: 378.46

Classification
  Phytochemical compounds > Terpenoids > Triterpenoids (C30) > Dammarenes

This compound is Nigakilactone A.
KEGG compound C17012
Also called: Quassin

Cross-references
  PubChem: 96023495
  ChEBI: 80860
  J-GLOBAL: J34.233E
